Curated chemical-gene interactions, Comparative Toxicogenomics Database
Organism: organism not stated

Interactions in context:
- the compound binds to and results in increased activity of ADORA3 protein (PMID 10854059, 16011860, 18079280)

Compound: 2-chloro-N(6)-(3-iodobenzyl)adenosine-5'-N-methyluronamide (MeSH C090034)
